# hsa-miR-8075

Organism: Homo sapiens
Source: miRTarBase
Content: experimentally tested microRNA to target interactions; genes are those of the organism named

Weak evidence from HITS-CLIP, PMID 19536157 (3):
RBM27, SCN7A, TSLIG3B

Weak evidence from HITS-CLIP, PMID 23313552 (1):
- GARRE1 (granule associated Rac and RHOG effector 1)

Weak evidence from HITS-CLIP, PMID 23824327 (6):
- ZNF701 (zinc finger protein 701)
- KLF8 (KLF transcription factor 8)
- CHRM3 (cholinergic receptor muscarinic 3)
- PDGFRA (platelet derived growth factor receptor alpha)
- PEAR1 (platelet endothelial aggregation receptor 1)
- ARK2C (arkadia (RNF111) C-terminal like ring finger ubiquitin ligase 2C)

Weak evidence from HITS-CLIP, PMID 24906430 (2):
PDYN, AGO1

Weak evidence from HITS-CLIP, PMID 27418678 (1):
INHBA

Weak evidence from PAR-CLIP, PMID 20371350 (6):
C18orf32 CEBPG LRRC58 RPL17-C18orf32 ZNF268 ZNF544

Weak evidence from PAR-CLIP, PMID 21572407 (6):
- ARL5B (ARF like GTPase 5B)
- DAZAP1 (DAZ associated protein 1)
- UBXN2B (UBX domain protein 2B)
- HHLA1 (HHLA1 neighbor of OC90)
- PPP1CC (protein phosphatase 1 catalytic subunit gamma)
- FOSL2 (FOS like 2, AP-1 transcription factor subunit)

Weak evidence from PAR-CLIP, PMID 22012620 (5):
MBNL1 MTPAP SREK1IP1 UBE2D4 ZNF264

Weak evidence from PAR-CLIP, PMID 22100165 (3):
- CANX (calnexin)
- SLC10A3 (solute carrier family 10 member 3)
- TOM1L2 (target of myb1 like 2 membrane trafficking protein)

Weak evidence from PAR-CLIP, PMID 23446348 (3):
- PFKP (phosphofructokinase, platelet)
- ZNF226 (zinc finger protein 226)
- BNIP2 (BCL2 interacting protein 2)

Weak evidence from PAR-CLIP, PMID 23592263 (5):
TFAP2A, CACNA2D3, ALDH9A1, SPSB1, TMOD3

Weak evidence from PAR-CLIP, PMID 24398324 (1):
- SQSTM1 (sequestosome 1)

Weak evidence from PAR-CLIP, PMID 26701625 (6):
- NSUN4 (NOP2/Sun RNA methyltransferase 4)
- POTEG (POTE ankyrin domain family member G)
- POTEM (POTE ankyrin domain family member M)
- RBM33 (RNA binding motif protein 33)
- SH3BGRL3 (SH3 domain binding glutamate rich protein like 3)
- STK35 (serine/threonine kinase 35)

Weak evidence from PAR-CLIP, PMID 27292025 (2):
- STC2 (stanniocalcin 2)
- TCP1 (t-complex 1)
